CDK4: innate immunity interactions
Curated in InnateDB. Organism: Homo sapiens.

- CCND1 interacts with CDK4 (physical association). affinity chromatography technology, PMID 18537972; affinity chromatography technology, PMID 9837900; affinity chromatography technology, PMID 10908655; affinity chromatography technology, PMID 9372967; affinity chromatography technology, PMID 10580009; affinity chromatography technology, PMID 8259215; affinity chromatography technology, PMID 20837141; affinity chromatography technology, PMID 17205132; affinity chromatography technology, PMID 11360184; affinity chromatography technology, PMID 12036906; affinity chromatography technology, PMID 16985050; affinity chromatography technology, PMID 8978686; affinity chromatography technology, PMID 8867812; affinity chromatography technology, PMID 9178893; affinity chromatography technology, PMID 8662825; affinity chromatography technology, PMID 19470470; proximity ligation assay, PMID 25241761; affinity chromatography technology, PMID 23718855; affinity chromatography technology, PMID 23707388; two hybrid, PMID 25416956
- CDK4 interacts with EGR1 (physical association; CDK4 dna). chromatin immunoprecipitation array, monocyte, peripheral blood, PMID 19374776
- CDK4 interacts with LYN (physical association). mass spectrometry studies of complexes, PMID 17353931
- Complex of 9 interactors (physical association). anti tag coimmunoprecipitation, epithelial cell, embryonic kidney cell line, PMID 21903422
- NFKB2 interacts with CDK4 (physical association; CDK4 dna). chromatin immunoprecipitation assay, fibroblast, dermis, PMID 25255445